Intracellular signaling by second messengers

Organism: Homo sapiens
Source: Reactome R-HSA-9006925

Second messengers are generated within the cell as a downstream step in signal transduction cascades initiated by the interaction of an external stimulus with a cell surface receptor. Common second messengers include DAG, cAMP, cGMP, IP3, Ca2+ and phosphatidylinositols (reviewed in Kang et al, 2015; Raker et al, 2016; Li and Marshall, 2015; Pinto et al, 2015; Ahmad et al, 2015).
Evidence (PubMed): 27065076, 25056711, 26588873, 26922871, 26275497

Parent pathway: Signaling Pathways
Contains the pathways:
- DAG and IP3 signaling
- PI3K/AKT Signaling

Participating genes (sub-pathways included) (322): ADCY1, ADCY2, ADCY3, ADCY4, ADCY5, ADCY6, ADCY7, ADCY8, ADCY9, ADRM1, AGO1, AGO2, AGO3, AGO4, AHCYL1, AKT1, AKT1S1, AKT2, AKT3, AREG, ATF2, ATN1, BAD, BDNF, BMI1, BTC, CALM1, CAMK2A, CAMK2B, CAMK2D, CAMK2G, CAMK4, CAMKK1, CAMKK2, CASP9, CBX2, CBX4, CBX6, CBX8, CD19, CD28, CD80, CD86, CDKN1A, CDKN1B, CHD3, CHD4, CHUK, CNOT6L, CREB1, CSNK2A1, CSNK2A2, CSNK2B, EED, EGF, EGFR, EGR1, EPGN, ERBB2, ERBB3, ERBB4, EREG, ESR1, ESR2, EZH2, FGF1, FGF10, FGF16, FGF17, FGF18, FGF19, FGF2, FGF20, FGF22, FGF23, FGF3, FGF4, FGF5, FGF6, FGF7, FGF8, FGF9, FGFR1, FGFR2, FGFR3, FGFR4, FLT3, FLT3LG, FOXO1, FOXO3, FOXO4, FOXO6, FRK, FRS2, FYN, GAB1, GAB2, GATAD2A, GATAD2B, GRB2, GRK2, GSK3A, GSK3B, HBEGF, HDAC1, HDAC2, HDAC3, HDAC5, HDAC7, HGF, ICOS, IER3, IL1RAP, IL33, IL33R, INS, INSR, IRAK1, IRAK4, IRS1, IRS2, ITPR1, ITPR2, ITPR3, JUN, KDM1A, KIT, KITLG, KL, KLB, KPNA2, LAMTOR1, LAMTOR2, LAMTOR3, LAMTOR4, LAMTOR5, LCK, MAF1, MAPK1, MAPK3, MAPKAP1, MBD3, MDM2, MECOM, MET, MIR106A, MIR106B, MIR17, MIR19A, MIR19B1, MIR19B2, MIR205, MIR20A, MIR20B, MIR21, MIR214, MIR22, MIR25, MIR26A1, MIR26A2, MIR93, MKRN1, MLST8, MOV10, MTA1, MTA2, MTA3, MTOR, MYD88, NBEA, NEDD4, NR2E1, NR4A1, NRG1, NRG2, NRG3, NRG4, NTF3, NTF4, NTRK2, NTRK3, OTUD3, PDE1A, PDE1B, PDE1C, PDGFA, PDGFB, PDGFRA, PDGFRB, PDPK1, PHC1, PHC2, PHC3, PHLPP1, PHLPP2, PIK3AP1, PIK3CA, PIK3CB, PIK3CD, PIK3CG, PIK3R1, PIK3R2, PIK3R3, PIK3R5, PIK3R6, PIP4K2A, PIP4K2B, PIP4K2C, PIP5K1A, PIP5K1B, PIP5K1C, PLCG1, PML, PPARG, PPP2CA, PPP2CB, PPP2R1A, PPP2R1B, PPP2R5A, PPP2R5B, PPP2R5C, PPP2R5D, PPP2R5E, PREX2, PRKACA, PRKACB, PRKACG, PRKAR1A, PRKAR1B, PRKAR2A, PRKAR2B, PRKCA, PRKCD, PRKCE, PRKCG, PRKX, PRR5, PSMA1, PSMA2, PSMA3, PSMA4, PSMA5, PSMA6, PSMA7, PSMB1, PSMB2, PSMB3, PSMB4, PSMB5, PSMB6, PSMB7, PSMC1, PSMC2, PSMC3, PSMC4, PSMC5, PSMC6, PSMD1, PSMD11, PSMD12, PSMD13, PSMD14, PSMD2, PSMD3, PSMD6, PSMD7, PSMD8, PTEN, PTENP1, PTPN11, RAC1, RAC2, RBBP4, RBBP7, RCOR1, REST, RHEB, RHOG, RICTOR, RING1, RNF146, RNF2, RPS27A, RPS6KB2, RPTOR, RRAGA, RRAGB, RRAGC, RRAGD, SALL4, SCMH1, SEM1, SGK1, SLC38A9, SNAI1, SNAI2, SRC, STRN, STUB1, SUZ12, TGFA, THEM4, TNKS, TNKS2, TNRC6A, TNRC6B, TNRC6C, TP53, TRAF6, TRAT1, TRIB3, TRIM27, TSC2, UBA52, UBB, UBC, USP13, USP7, VAPA, VAV1, WWP2, XIAP
Severe acute respiratory syndrome coronavirus 2 genes: M, N